Penicillic Acid
Bos taurus, Comparative Toxicogenomics Database, MeSH D010398

Effects on cell and tissue processes:
- Penicillic Acid results in decreased positive regulation of cell population proliferation, in Macrophages, Cell Line (PMID 26394380)
- Penicillic Acid results in decreased positive regulation of phagocytosis, in Macrophages, Cell Line (PMID 26394380)
- Penicillic Acid inhibits the reaction [Pam(3)CSK(4) peptide results in increased positive regulation of reactive oxygen species biosynthetic process], in Macrophages, Cell Line (PMID 26394380)
